EC 4.1.1.17: ornithine decarboxylase (BRENDA) (part 8 of 10)
Reaction: L-ornithine = putrescine + CO2

Protein in Caenorhabditis elegans: studied in [Schaeffer 1990, Ivanov 2010]
Natural substrates and products in Caenorhabditis elegans: L-ornithine -> putrescine + CO2 [Ivanov 2010]
Substrates and products in Caenorhabditis elegans: L-Orn -> Putrescine + CO2 [Schaeffer 1990]
Cofactors in Caenorhabditis elegans: pyridoxal 5'-phosphate (dependent on) [Ivanov 2010]
Activators (+) in Caenorhabditis elegans: antizyme inhibitors are homologs of ODC that have lost their decarboxylation activity but have retained their ability to bind the ODC inhibitor antizyme, in most cases even more tightly than ODC [Ivanov 2010]
Inhibitors (-) in Caenorhabditis elegans: agmatine (non-competitive) [Schaeffer 1990]; alpha-DL-difluoromethylornithine [Schaeffer 1990]; DL-alpha-Monofluoromethylornithine [Schaeffer 1990]; EDTA [Schaeffer 1990]; L-Arg [Schaeffer 1990]; Lys [Schaeffer 1990]; putrescine [Schaeffer 1990]; spermidine (noncompetitive) [Schaeffer 1990]; spermine (noncompetitive) [Schaeffer 1990]
KM in Caenorhabditis elegans: 0.0027 mM for L-Orn [Schaeffer 1990]
Localisation in Caenorhabditis elegans: membrane [Schaeffer 1990]
pH optimum in Caenorhabditis elegans: 7.4-8 [Schaeffer 1990]
Temperature optimum in Caenorhabditis elegans: 37-42 °C [Schaeffer 1990]
Temperature range in Caenorhabditis elegans: 22-45 °C (no activity below 22°C, activity is sharply diminished above 45°C) [Schaeffer 1990]
Names used in Caenorhabditis elegans: ODC [Ivanov 2010]

Protein in Chlamydomonas reinhardtii: studied in [Theiss 2002, Theiss 2004]; odc (Q70GM6) (up to 4fold increase in activity after beginning of growth period) [Voigt 2004]; CHLRE_03g159500v5 (A8J7E8) (and CC-406 cell-wall mutant) [Tassoni 2018]
Natural substrates and products in Chlamydomonas reinhardtii: L-ornithine -> putrescine + CO2 (first step in polyamine biosynthesis) [Theiss 2002]; L-ornithine -> putrescine + CO2 [Tassoni 2018]
Substrates and products in Chlamydomonas reinhardtii: L-ornithine -> putrescine + CO2 [Theiss 2002]
Cofactors in Chlamydomonas reinhardtii: pyridoxal 5'-phosphate [Tassoni 2018]
Inhibitors (-) in Chlamydomonas reinhardtii: alpha-difluoromethylornithine (2 mM, 98% inhibition of ODC activity) [Theiss 2002]; ODC activity decreases by 30-50% after incubation of cells with 1 mM putrescine, 0.1 mM spermidine or 0.1 mM spermine [Theiss 2002]; spermidine (50% inhibition at 0.15 mM per l) [Voigt 2004]; alpha-difluoromethylornithine (DFMO, a suicide inhibitor, at 5 mM for 72 h, it inhibits membrane-associated ODC activity. Following exposure to alpha-DFMO, the putrescine content in the cells declineds, while the norspermidine content increases over 2fold. Partial inhibition of putrescine synthesis by alpha-DFMO results in increased norspermidine production in the cells suggesting that the suicide inhibitor may also act as an abiotic stress agent) [Tassoni 2018]; alpha-difluoromethylarginine, DFMA, a suicide inhibitor, does not inhibit the enzyme [Tassoni 2018]
Function in Chlamydomonas reinhardtii: evolution (ODC is the major route to polyamine formation in the Chlamydomonas CC-406 cell-wall mutant, in contrast to the preferential ADC route reported for Chlorella vulgaris, suggesting that significant species differences exist in biosynthetic pathways which modulate endogenous polyamine levels in green algae) [Tassoni 2018]; metabolism (putrescine is the major polyamine in both free (88%) and membrane-bound fractions (93%) in Chlamydomonas reinhardtii, while norspermidine is the next most abundant in these fractions accounting for 11% and 6%, respectively. Low levels of diaminopropane, spermidine and spermine are also observed although no cadaverine or norspermine are detected. Ornithine decarboxylase (ODC) activity is almost five times higher than arginine decarboxylase (ADC, EC 4.1.1.19) and is the major route of putrescine synthesis. Following exposure to ODC inhibitor alpha-DFMO, the putrescine content in the cells declines, while the norspermidine content increases over 2fold. Addition of norspermidine to cultures stimulates cell division mimicking the effects observed using alpha-DFMO and also reverses the inhibitory effects of cyclohexylamine on growth) [Tassoni 2018]
Localisation in Chlamydomonas reinhardtii: the enzyme is found in the soluble and the pellet fractions [Tassoni 2018]
pH optimum in Chlamydomonas reinhardtii: 8.5 (assay at) [Tassoni 2018]
Cloning in Chlamydomonas reinhardtii: gene ODC1 [Tassoni 2018]
Names used in Chlamydomonas reinhardtii: ODC [Theiss 2002, Tassoni 2018]; ODC1 [Tassoni 2018]
Organism in Chlamydomonas reinhardtii: exogenous polyamines spermine, spermidine or putrescine lead to decrease in enzyme activity due to decrease in enzyme synthesis [Theiss 2004]

Protein in Xenopus laevis: studied in [Zhou 2009, Ivanov 2010]
Natural substrates and products in Xenopus laevis: L-ornithine -> putrescine + CO2 (ODC is the rate-limiting enzyme in the cellular biosynthetic pathway to polyamines putrescine, spermidine and spermine. During mitotic cell cycle, ODC exhibits two activity peaks, one at G1/S transition and the second during G2/M transition, anti-apoptotic role for ornithine decarboxylase during oocyte maturation, overview) [Zhou 2009]; ODC degradation is catalyzed by the 26S proteasome without prior polyubiquitination [Zhou 2009]; L-ornithine -> putrescine + CO2 [Ivanov 2010]
Substrates and products in Xenopus laevis: L-ornithine -> putrescine + CO2 [Zhou 2009]
Cofactors in Xenopus laevis: pyridoxal 5'-phosphate [Zhou 2009]; pyridoxal 5'-phosphate (dependent on) [Ivanov 2010]
Activators (+) in Xenopus laevis: progesterone (ODC activity gradually increases in the presence of progesterone) [Zhou 2009]; antizyme inhibitors are homologs of ODC that have lost their decarboxylation activity but have retained their ability to bind the ODC inhibitor antizyme, in most cases even more tightly than ODC [Ivanov 2010]
Inhibitors (-) in Xenopus laevis: alpha-difluoromethylornithine (a highly specific suicide inhibitor of ODC causing complete, irreversible inhibition) [Zhou 2009]; antizyme (ODC antizyme, a polyamine-induced protein, binds ODC, serving to inhibit ODC activity and to promote proteasome-mediated ODC degradation) [Zhou 2009]
Localisation in Xenopus laevis: cytoplasm [Zhou 2009]
Source tissue in Xenopus laevis: during mitotic cell cycle, ODC exhibits two activity peaks, one at G1/S transition and the second during G2/M transition [Zhou 2009]; oocyte [Zhou 2009]
Variants in Xenopus laevis: inhibition of ODC translation by antisense morpholino oligos, xODC mo, abolishes ODC activity increase during oocyte maturation [Zhou 2009]
pH optimum in Xenopus laevis: 7.4 (assay at) [Zhou 2009]
Temperature optimum in Xenopus laevis: 37 °C (assay at) [Zhou 2009]
Stability in Xenopus laevis: ODC has a very short half-life [Zhou 2009]
Cloning in Xenopus laevis: ODC expression analysis, overview [Zhou 2009]
Names used in Xenopus laevis: ODC [Zhou 2009, Ivanov 2010]

Protein in Dictyostelium discoideum: studied in [Ivanov 2010]; odc (Q54UF3) [Kumar 2014]
Natural substrates and products in Dictyostelium discoideum: L-ornithine -> putrescine + CO2 [Ivanov 2010, Kumar 2014]
Cofactors in Dictyostelium discoideum: pyridoxal 5'-phosphate (dependent on) [Ivanov 2010]; pyridoxal 5'-phosphate [Kumar 2014]
Activators (+) in Dictyostelium discoideum: antizyme inhibitors are homologs of ODC that have lost their decarboxylation activity but have retained their ability to bind the ODC inhibitor antizyme, in most cases even more tightly than ODC [Ivanov 2010]
Function in Dictyostelium discoideum: malfunction (both overexpression of DdODC and putrescine treatment result in inhibition of cell proliferation) [Kumar 2014]; ODC secondary and tertiary structure homology modeling [Kumar 2014]; physiological function (ornithine decarboxylase (ODC) is a rate limiting enzyme in polyamine synthesis that decarboxylates ornithine to form the diamine putrescine. The enzyme is predominantly expressed in the prestalk/stalk cells of multicellular structures) [Kumar 2014]
Localisation in Dictyostelium discoideum: cytosol [Kumar 2014]; the enzyme is predominantly perinuclear but also cytosolic, subcellular localization analysis [Kumar 2014]; perinuclear space [Kumar 2014]
Source tissue in Dictyostelium discoideum: both ODC transcript and protein are expressed at all stages of development and show high expression in prestalk/stalk cells [Kumar 2014]
Variants in Dictyostelium discoideum: enzyme overexpression in Dictyostelium discoideum cells inhibits cell proliferation and leads to mild developmental defect, because high putrescine levels are detrimental for cell proliferation, phenotype, overview [Kumar 2014]
Subunits in Dictyostelium discoideum: x * 51700, about, sequence calculation [Kumar 2014]; tertiary structure prediction of putative Dictyostelium discoideum ornithine decarboxylase (DdODC), overview [Kumar 2014]
Cloning in Dictyostelium discoideum: gene odc, located on chromosome 3 between coxadordinates 4069177 to 4070741, DNA and amino acid sequence determination and analysis, sequence comparisons and phylogenetic tree, domain organization, recombinant expression of a fluorescence-tagged enzyme in Dictyostelium discoideum cells [Kumar 2014]
Names used in Dictyostelium discoideum: ODC [Ivanov 2010, Kumar 2014]; DDB_G0281109 (locus name) [Kumar 2014]; DdODC [Kumar 2014]

Protein in Arabidopsis thaliana: studied in [Tassoni 2003]; cultivar Columbia, Landsberg erecta [Illingworth 2012]
Natural substrates and products in Arabidopsis thaliana: L-ornithine -> putrescine + CO2 [Tassoni 2003]
Substrates and products in Arabidopsis thaliana: L-ornithine -> putrescine + CO2 [Illingworth 2012]; the Arabidopsis rpS15 polypeptide interacts specifically with plant ODC [Illingworth 2012]
Inhibitors (-) in Arabidopsis thaliana: alpha-difluoromethylornithine (5-10 mM, 25% inhibition in pellet, approx. 15% inhibition in supernatant, 20 mM, 40% inhibition in both pellet ans supernatant) [Tassoni 2003]; 2-(difluoromethyl)-L-ornithine (ODC suicide inhibitor, 5 mM alpha-difluromethylornithine reduces ODC activity by 45fold) [Illingworth 2012]; antizyme (non-competitive protein inhibitor of ODC. Binding of antizyme to an ODC monomer subunit results in enzymatic inhibition, rapid ubiquitin-independent degradation of ODC by the 26S proteasome and recycling of antizyme) [Illingworth 2012]; Arabidopsis S15 ribosomal protein does not inhibit the enzymatic activity of the plant ODC [Illingworth 2012]
Specific activity in Arabidopsis thaliana: putative ODC activity in leaf extract [Tassoni 2003]
Expression in Arabidopsis thaliana: plant cells grown in liquid culture do not exhibit any substantial post-transcriptional, polyamine-responsive feedback regulation of ODC [Illingworth 2012]; up-regulated (methyl jasmonate increases ODC activity by 6.3-7fold and increases ODC mRNA accumulation to an even greater extent. The presence of either putrescine, agmatine, spermidine or spermine simultaneously with methyl jasmonate has little effect on the increased ODC mRNA level and ODC activities caused by the presence of methyl jasmonate) [Illingworth 2012]
Localisation in Arabidopsis thaliana: chloroplast [Tassoni 2003]; membrane [Tassoni 2003]
pH optimum in Arabidopsis thaliana: 8.5 (in supernatant fraction) [Tassoni 2003]; 9 (in pellet fraction) [Tassoni 2003]
pH range in Arabidopsis thaliana: 7-9 (linear increase) [Tassoni 2003]
Cloning in Arabidopsis thaliana: expressed in Saccharomyces cerevisiae [Illingworth 2012]
Names used in Arabidopsis thaliana: ODC [Tassoni 2003, Illingworth 2012]

Protein in Pseudomonas savastanoi pv. phaseolicola: studied in [Bachmann 2004]
Substrates and products in Pseudomonas savastanoi pv. phaseolicola: L-ornithine -> putrescine + CO2 [Bachmann 2004]
Cofactors in Pseudomonas savastanoi pv. phaseolicola: pyridoxal 5'-phosphate [Bachmann 2004]
Inhibitors (-) in Pseudomonas savastanoi pv. phaseolicola: alpha-difluoromethylornithine [Bachmann 2004]; Phaseolotoxin [Bachmann 2004]
Ki in Pseudomonas savastanoi pv. phaseolicola: 0.016 mM for Phaseolotoxin (pH 7.3, 37°C) [Bachmann 2004]; 0.026 mM for alpha-difluoromethylornithine (pH 7.3, 37°C) [Bachmann 2004]
KM in Pseudomonas savastanoi pv. phaseolicola: 0.19 mM for L-ornithine (pH 7.3, 37°C) [Bachmann 2004]
Specific activity in Pseudomonas savastanoi pv. phaseolicola: 3.3 µmol/min/mg (pH 7.3, 37°C) [Bachmann 2004]
Subunits in Pseudomonas savastanoi pv. phaseolicola: tetramer (4 * 41000, SDS-PAGE, or 3 * 41000 + 1 * 56000, SDS-PAGE) [Bachmann 2004]
Molecular weight in Pseudomonas savastanoi pv. phaseolicola: 41000 Da (4 * 41000, SDS-PAGE, or 3 * 41000 + 1 * 56000, SDS-PAGE) [Bachmann 2004]; 56000 Da (4 * 41000, SDS-PAGE, or 3 * 41000 + 1 * 56000, SDS-PAGE) [Bachmann 2004]; 160000 Da (gel filtration) [Bachmann 2004]
pH optimum in Pseudomonas savastanoi pv. phaseolicola: 7.3 [Bachmann 2004]
pH range in Pseudomonas savastanoi pv. phaseolicola: 5.5 (10% of the activity at pH 7.3) [Bachmann 2004]; 8.8 (38% of the activity at pH 7.3) [Bachmann 2004]
Stability in Pseudomonas savastanoi pv. phaseolicola: enzyme is sensitive to freeze-thawing [Bachmann 2004]
Storage in Pseudomonas savastanoi pv. phaseolicola: -20°C, presence of 0.04 mM pyridoxal 5'-phosphate , 1.0 mM dithiothreitol, 10% glycerol, stable for at least 5 months [Bachmann 2004]; 4°C, presence of 0.04 mM pyridoxal 5'-phosphate , 1.0 mM dithiothreitol, stable for 2 weeks [Bachmann 2004]

Protein in Lactobacillus sp. 30a: studied in [Vitali 1999, Bertoldi 1999]
Natural substrates and products in Lactobacillus sp. 30a: L-ornithine -> putrescine + CO2 [Vitali 1999]
Substrates and products in Lactobacillus sp. 30a: alpha-methylornithine -> 2-methyl-1-pyrroline + NH3 [Bertoldi 1999]
Cofactors in Lactobacillus sp. 30a: pyridoxal 5'-phosphate [Vitali 1999]
Activators (+) in Lactobacillus sp. 30a: dGTP (reactivation of ODC at pH values above 7.0) [Vitali 1999]; GDP (reactivation of ODC at pH values above 7.0) [Vitali 1999]; GTP (reactivation of ODC at pH values above 7.0, dodecameric ODC binds 2 GTPs per dimer at pH 5.8) [Vitali 1999]
KM in Lactobacillus sp. 30a: 0.092 mM for alpha-Methylornithine (25°C, pH 5.8) [Bertoldi 1999]
kcat in Lactobacillus sp. 30a: 0.02 s-1 for alpha-Methylornithine (25°C, pH 5.8) [Bertoldi 1999]
Variants in Lactobacillus sp. 30a: G121Y (Gly121 is buried in the dimer-dimer interface, mutation of Gly121 into Tyr prevents association of dimers into dodecamers, G121Y shows similar activity as native ODC) [Vitali 1999]
Subunits in Lactobacillus sp. 30a: dodecamer (12 * 83000, SDS-PAGE, dodecamer composed of six homodimers) [Vitali 1999]
Molecular weight in Lactobacillus sp. 30a: 83000 Da (12 * 83000, SDS-PAGE, dodecamer composed of six homodimers) [Vitali 1999]; 990600 Da [Vitali 1999]
pH optimum in Lactobacillus sp. 30a: 5.8 [Vitali 1999]
Crystal structure in Lactobacillus sp. 30a: G121Y mutant dimer at pH 7.0 in the presence of GTP, purified ODC is dialyzed against 100 mM sodium-HCl, pH 6.5, 1 mM dithiothreitol, 0.2 mM pyridoxal 5'-phosphate, 0.02% sodium azide and 0.5 mM EDTA and concentrated to 20 mg/ml, crystals are grown at room temperature by the sitting-drop method from reservoirs containing 30% polyethylene glycol 3350, 200 mM ammonium acetate and 100 mM Na-HEPES, pH 7.0, crystals diffract to 2.7 A resolution [Vitali 1999]
Cloning in Lactobacillus sp. 30a: expression in Escherichia coli [Vitali 1999]
Purification in Lactobacillus sp. 30a: recombinant ODC [Vitali 1999]
Names used in Lactobacillus sp. 30a: ODC [Vitali 1999, Bertoldi 1999]

Protein in Neurospora crassa: studied in [DiGangi 1987, Ivanov 2010]
Natural substrates and products in Neurospora crassa: L-Orn -> ? (highly regulated enzyme of the polyamine pathway) [DiGangi 1987]; L-ornithine -> putrescine + CO2 [Ivanov 2010]
Substrates and products in Neurospora crassa: L-Orn -> Putrescine + CO2 [DiGangi 1987]
Cofactors in Neurospora crassa: pyridoxal 5'-phosphate (Km: 0.00016 mM) [DiGangi 1987]; pyridoxal 5'-phosphate (dependent on) [Ivanov 2010]
Activators (+) in Neurospora crassa: dithiothreitol (increases activity) [DiGangi 1987]; antizyme inhibitors are homologs of ODC that have lost their decarboxylation activity but have retained their ability to bind the ODC inhibitor antizyme, in most cases even more tightly than ODC [Ivanov 2010]
KM in Neurospora crassa: 0.35 mM for L-Orn [DiGangi 1987]
Specific activity in Neurospora crassa: 43.5 µmol/min/mg [DiGangi 1987]
Source tissue in Neurospora crassa: mycelium [DiGangi 1987]
Subunits in Neurospora crassa: dimer (2 * 53000, SDS-PAGE) [DiGangi 1987]
Molecular weight in Neurospora crassa: 53000 Da (2 * 53000, SDS-PAGE) [DiGangi 1987]; 110000 Da (gel filtration) [DiGangi 1987]
pH optimum in Neurospora crassa: 7.1 [DiGangi 1987]
Stability in Neurospora crassa: dithiothreitol stabilizes [DiGangi 1987]
Names used in Neurospora crassa: ODC [Ivanov 2010]

Protein in Anastrepha fraterculus: studied in [Cardoso 2004, Cardoso 2006]
Natural substrates and products in Anastrepha fraterculus: L-ornithine -> putrescine + CO2 [Cardoso 2006]
Substrates and products in Anastrepha fraterculus: L-ornithine -> putrescine + CO2 [Cardoso 2004]
Cofactors in Anastrepha fraterculus: pyridoxal 5'-phosphate [Cardoso 2006]
Activators (+) in Anastrepha fraterculus: GTP (200% increase in enzyme activity in homogenates of whole pupae) [Cardoso 2004]; the juvenile hormone at above 500 ng and cold stress at 6C induce the enzyme, synergistic effects, the ejaculatory apodeme of males is altered in length and width after incubation at 6C, overview [Cardoso 2006]
KM in Anastrepha fraterculus: 207 mM for L-ornithine (pupa, 37°C, pH 7.1) [Cardoso 2004]; 438 mM for L-ornithine (larva, 37°C, pH 7.1) [Cardoso 2004]; 1660 mM for L-ornithine (ovaries of young females, 37°C, pH 7.1) [Cardoso 2004]
Source tissue in Anastrepha fraterculus: egg [Cardoso 2004]; fat body (of young females, high activity) [Cardoso 2004]; larva [Cardoso 2004]; ovary (of young and adult females, highest activity found) [Cardoso 2004]; pupa [Cardoso 2004]
pH optimum in Anastrepha fraterculus: 7.1 (assay at) [Cardoso 2006]
Temperature optimum in Anastrepha fraterculus: 37 °C (assay at) [Cardoso 2006]
Names used in Anastrepha fraterculus: ODC [Cardoso 2006]

Protein in Panagrellus redivivus: studied in [Niemann 1996, von Besser 1995]
Natural substrates and products in Panagrellus redivivus: L-Orn -> ? (key enzyme in polyamine metabolism) [von Besser 1995]
Substrates and products in Panagrellus redivivus: L-Orn -> Putrescine + CO2 [Niemann 1996, von Besser 1995]
Cofactors in Panagrellus redivivus: pyridoxal 5'-phosphate (required) [Niemann 1996]
Inhibitors (-) in Panagrellus redivivus: 5-Hydrazino-ornithine (competitive) [Niemann 1996]; alpha-DL-difluoromethylornithine (irreversibel) [Niemann 1996]; alpha-Methylornithine (competitive) [Niemann 1996]; putrescine [Niemann 1996]
KM in Panagrellus redivivus: 0.044 mM for L-Orn [Niemann 1996]
Subunits in Panagrellus redivivus: dimer (2 * 47000, SDS-PAGE) [Niemann 1996]; x * 47100, SDS-PAGE [von Besser 1995]
Molecular weight in Panagrellus redivivus: 47000 Da (2 * 47000, SDS-PAGE) [Niemann 1996]; 90000 Da (gel filtration) [Niemann 1996]; 47100 Da (x * 47100, SDS-PAGE) [von Besser 1995]
Storage in Panagrellus redivivus: 4°C, 40 mM Tris/HCl, pH 7.5, 1 mM dithiothreitol, 1 mM EDTA, stable for several weeks [Niemann 1996]
Cloning in Panagrellus redivivus: expression in Escherichia coli [Niemann 1996]

Protein in Levilactobacillus brevis: odc (H8ZI01) [Romano 2012]
Substrates and products in Levilactobacillus brevis: L-2,4-diaminobutanoate -> 1,3-diaminopropane + CO2 [Romano 2012]; L-lysine -> 1,5-diaminopentane + CO2 [Romano 2012]; L-ornithine -> putrescine + CO2 [Romano 2012]; no substrate: L-arginine [Romano 2012]
KM in Levilactobacillus brevis: 1 mM for L-ornithine (30°C, pH 5.5) [Romano 2012]; 1-1.2 mM for L-2,4-diaminobutanoate (30°C, pH 5.5) [Romano 2012]; 7.2 mM for L-lysine (30°C, pH 5.5) [Romano 2012]
kcat in Levilactobacillus brevis: 0.45 s-1 for L-2,4-diaminobutanoate (30°C, pH 5.5) [Romano 2012]; 0.57 s-1 for L-lysine (30°C, pH 5.5) [Romano 2012]; 4.8 s-1 for L-ornithine (30°C, pH 5.5) [Romano 2012]
kcat/KM in Levilactobacillus brevis: 0.04 mM-1 s-1 for L-2,4-diaminobutanoate (30°C, pH 5.5) [Romano 2012]; 0.08 mM-1 s-1 for L-lysine (30°C, pH 5.5) [Romano 2012]; 4.7 mM-1 s-1 for L-ornithine (30°C, pH 5.5) [Romano 2012]
Function in Levilactobacillus brevis: physiological function (ornithine decarboxylase from Lactobacillus brevis is coupled to an ornithine/putrescine transmembrane exchanger. Their combined activities results in the extracellular release of putrescine) [Romano 2012]
Names used in Levilactobacillus brevis: ODC [Romano 2012]

Protein in Ligilactobacillus saerimneri 30a: odcI (P43099) [Romano 2013]
Substrates and products in Ligilactobacillus saerimneri 30a: L-lysine -> cadaverine + CO2 [Romano 2013]; L-ornithine -> putrescine + CO2 [Romano 2013]; no substrates: 2,4-diaminobutanoate, arginine [Romano 2013]
KM in Ligilactobacillus saerimneri 30a: 1.6 mM for L-ornithine (pH 5.5, 37°C) [Romano 2013]; 10.3 mM for L-lysine (pH 5.5, 37°C) [Romano 2013]
kcat in Ligilactobacillus saerimneri 30a: 0.25 s-1 for L-lysine (pH 5.5, 37°C) [Romano 2013]; 9.77 s-1 for L-ornithine (pH 5.5, 37°C) [Romano 2013]
kcat/KM in Ligilactobacillus saerimneri 30a: 0.03 mM-1 s-1 for L-lysine (pH 5.5, 37°C) [Romano 2013]; 6 mM-1 s-1 for L-ornithine (pH 5.5, 37°C) [Romano 2013]
Function in Ligilactobacillus saerimneri 30a: physiological function (Lactobacillus saerimneri 30a contains a three-component decarboxylation system consisting of ornithin decarboxylase, lysine decarboxylase and a transporter catalyzing both lysine/cadaverine and ornithine/putrescine exchange) [Romano 2013]
Subunits in Ligilactobacillus saerimneri 30a: x * 84000, SDS-PAGE [Romano 2013]
Molecular weight in Ligilactobacillus saerimneri 30a: 84000 Da (x * 84000, SDS-PAGE) [Romano 2013]
pH optimum in Ligilactobacillus saerimneri 30a: 5.2 [Romano 2013]
pH range in Ligilactobacillus saerimneri 30a: 4-9 (at least 40% of maximum activity) [Romano 2013]
Temperature optimum in Ligilactobacillus saerimneri 30a: 37-50 °C (initial reaction rate remains unchanged within this range) [Romano 2013]

Protein in Corchorus olitorius: studied in [Pandit 1988]
Substrates and products in Corchorus olitorius: L-Orn -> Putrescine + CO2 [Pandit 1988]
Cofactors in Corchorus olitorius: pyridoxal 5'-phosphate (0.02 mM, stimulates by 20-25%, cofactor) [Pandit 1988]
Activators (+) in Corchorus olitorius: dithiothreitol (maximal activity in presence of 5 mM dithiothreitol) [Pandit 1988]
Inhibitors (-) in Corchorus olitorius: cadaverine [Pandit 1988]; putrescine [Pandit 1988]; spermidine [Pandit 1988]; spermine [Pandit 1988]
KM in Corchorus olitorius: 0.1 mM for L-Orn [Pandit 1988]
Source tissue in Corchorus olitorius: embryo [Pandit 1988]
Molecular weight in Corchorus olitorius: 39000 Da (gel filtration) [Pandit 1988]
pH optimum in Corchorus olitorius: 7.8 [Pandit 1988]
pH range in Corchorus olitorius: 7.4-7.8 (pH 7.4: about 50% of maximal activity, pH 7.8: maximal activity) [Pandit 1988]
Thermal stability in Corchorus olitorius: 100 °C (complete loss of activity after 10 min) [Pandit 1988]
Storage in Corchorus olitorius: 4°C, stable for 15 days [Pandit 1988]

Protein in Physarum polycephalum: studied in [Barnett 1984, Kuehn 1983]; subline M3C [Mitchell 1983]
Substrates and products in Physarum polycephalum: L-Orn -> Putrescine + CO2 [Barnett 1984, Mitchell 1983, Kuehn 1983]
Cofactors in Physarum polycephalum: pyridoxal 5'-phosphate (Km: 0.01 mM) [Barnett 1984]; pyridoxal 5'-phosphate (0.0128 mM, enzyme form B) [Mitchell 1983]; pyridoxal 5'-phosphate (Km: 0.00005 mM, enzyme form A) [Mitchell 1983]
Inhibitors (-) in Physarum polycephalum: protein kinase phosphorylates ornithine decarboxylase, the reaction is dependent on spermine and spermidine, phosphorylation of ornithine decarboxylase inhibits its capacity to catalyze decarboxylation of L-Orn [Kuehn 1983]
KM in Physarum polycephalum: 0.6 mM for L-Orn [Barnett 1984]
Specific activity in Physarum polycephalum: 20 µmol/min/mg [Barnett 1984]; 19.8 µmol/min/mg [Mitchell 1983]
Subunits in Physarum polycephalum: dimer (2 * 43000, SDS-PAGE) [Barnett 1984]
Molecular weight in Physarum polycephalum: 43000 Da (2 * 43000, SDS-PAGE) [Barnett 1984]; 80000 Da (HPLC in 0.15 M NaCl) [Barnett 1984]
pH optimum in Physarum polycephalum: 8 (enzyme form A) [Mitchell 1983]
Purification in Physarum polycephalum: 2 enzyme forms: A and B [Mitchell 1983]

Protein in Daucus carota: studied in [Loukanina 2008a, Loukanina 2008b]
Natural substrates and products in Daucus carota: L-ornithine -> putrescine + CO2 (a key enzymes in polyamine synthesis, putrescin formation leads subsequently to spermidine and spermine) [Loukanina 2008a]; L-ornithine -> putrescine + CO2 [Loukanina 2008b]
Substrates and products in Daucus carota: L-ornithine -> putrescine + CO2 [Loukanina 2008a]; enzyme activity detection using radioactive-labeled substrate [Loukanina 2008b]
Cofactors in Daucus carota: pyridoxal 5'-phosphate [Loukanina 2008b]
Activators (+) in Daucus carota: 2,4-dichlorophenoxyacetic acid induces the enzyme, best at 0.025 mM [Loukanina 2008a]
Specific activity in Daucus carota: activities in cell suspension cultures, overview [Loukanina 2008a]
Function in Daucus carota: metabolism (ornithine decarboxylase is a key enzyme in the biosynthesis of putrescine and thus polyamines) [Loukanina 2008b]; ODC in vivo activity varies with auxin concentration in the medium, overview [Loukanina 2008b]; physiological function (the enzyme is active during growth and somatic embryogenesis and contributes to polyamine biosynthesis, its activity lead to putrescine and, subsequently, to spermidine and spermine formation) [Loukanina 2008b]
Source tissue in Daucus carota: cell suspension culture (embroynic and non-embryonic) [Loukanina 2008a]; cell suspension culture (analysis of in vivo activity of ornithine decarboxylase in three different cell lines of Daucus carota, namely N1 (embryogenic), F1 (non-embryogenic), and O3 (habituated and non-embryogenic), during growth and somatic embryogenesis. The enzyme activity in the presence of various levels of auxin (2,4-dichlorophenoxy acetic acid) is highest during periods of active cell division. During somatic embryo development, the enzyme activity is highest during globular stage formation. Stage-specific activity of ODC, overview) [Loukanina 2008b]; embryo (somatic) [Loukanina 2008b]
Names used in Daucus carota: ODC [Loukanina 2008a, Loukanina 2008b]

References:
[Pandit 1988] Pandit, M.; Ghosh, B. Ornithine decarboxylase from embryos of jute seeds (1988), Phytochemistry, 27, 1609-1610.
[DiGangi 1987] DiGangi, J.J.; Seyfzadeh, M.; Davis, R.H. Ornithine decarboxylase from Neurospora crassa. Purification, characterization, and regulation by inactivation (1987), J. Biol. Chem., 262, 7889-7893.
[Barnett 1984] Barnett, G.R.; Kazarinoff, M.N. Purification and properties of ornithine decarboxylase from Physarum polycephalum (1984), J. Biol. Chem., 259, 179-183.
[Mitchell 1983] Mitchell, J.L.A. Ornithine decarboxylase and the ornithine decarboxylase-modifying protein of Physarum polycephalum (1983), Methods Enzymol., 94, 140-146.
[Kuehn 1983] Kuehn, G.D.; Atmar, V.; Daniels, G.R. Polyamine-dependent protein kinase from the slime mold Physarum polycephalum (1983), Methods Enzymol., 94, 147-154.
[Niemann 1996] Niemann, G.; von Besser, H.; Walter, R.D. Panagrellus redivivus ornithine decarboxylase: structure of the gene, expression in Escherichia coli and characterization of the recombinant protein (1996), Biochem. J., 317, 135-140.
[Schaeffer 1990] Schaeffer, J.M.; Donatelli, M.R. Characterization of a high affinity membrane-associated ornithine decarboxylase from the free-living nematode Caenorhabditis elegans (1990), Biochem. J., 270, 599-604.
[von Besser 1995] von Besser, H.; Niemann, G.; Domdey, B.; Walter, R.D. Molecular cloning and characterization of ornithine decarboxylase cDNA of the nematode Panagrellus redivivus (1995), Biochem. J., 308, 635-640.
[Vitali 1999] Vitali, J.; Carroll, D.; Chaudhry, R.G.; Hackert, M.L. Three-dimensional structure of the Gly121Tyr dimeric form of ornithine decarboxylase from Lactobacillus 30a (1999), Acta Crystallogr. Sect. D, 55, 1978-1985.
[Bertoldi 1999] Bertoldi, M.; Carbone, V.; Borri Voltattorni, C. Ornithine and glutamate decarboxylases catalyze an oxidative deamination of their a-methyl substrates (1999), Biochem. J., 342, 509-512.
[Theiss 2002] Theiss, C.; Bohley, P.; Voigt, J. Regulation by polyamines of ornithine decarboxylase activity and cell division in the unicellular green alga Chlamydomonas reinhardtii (2002), Plant Physiol., 128, 1470-1479.
[Tassoni 2003] Tassoni, A.; Fornale, S.; Bagni, N. Putative ornithine decarboxylase activity in Arabidopsis thaliana: inhibition and intracellular localisation (2003), Plant Physiol. Biochem., 41, 871-875.
[Cardoso 2004] Cardoso, V.V.; Prestes, P.R.; Casali, E.A.; Moreira, J.C.; Oliveira, A.K. Ornithine decarboxylase activity during the development of Anastrepha fraterculus (Diptera, Tephritidae) (2004), Arch. Insect Biochem. Physiol., 57, 151-159.
[Theiss 2004] Theiss, C.; Bohley, P.; Bisswanger, H.; Voigt, J. Uptake of polyamines by the unicellular green alga Chlamydomonas reinhardtii and their effect on ornithine decarboxylase activity (2004), J. Plant Physiol., 161, 3-14.
[Voigt 2004] Voigt, J.; Fausel, M.; Bohley, P.; Adam, K.H.; Marquardt, O. Structure and expression of the ornithine decarboxylase gene of Chlamydomonas reinhardtii (2004), Microbiol. Res., 159, 403-417.
[Bachmann 2004] Bachmann, A.S.; Patil, S.S. Characterization of ornithine decarboxylase from Pseudomonas syringae pv. phaseolicola and its inhibition by phaseolotoxin (2004), Physiol. Mol. Plant Pathol., 63, 57-63.
[Cardoso 2006] Cardoso, V.V.; Prestes, P.R.; Moreira, J.C.; Oliveira, A.K. Changes in ornithine decarboxylase activity in response to temperature stress and stimulation of juvenile hormone in Anastrepha fraterculus (Diptera, Tephritidae) (2006), Arch. Insect. Biochem. Physiol., 62, 176-185.
[Loukanina 2008a] Loukanina, N.; Thorpe, T.A. Arginine and ornithine decarboxylases in embryogenic and non-embryogenic carrot cell suspensions (2008), In Vitro Cell. Dev. Biol. Plant, 44, 59-64.
[Zhou 2009] Zhou, Y.; Ma, C.; Karmouch, J.; Arabi Katbi, H.; Liu, X.J. An anti-apoptotic role for ornithine decarboxylase during oocyte maturation (2009), Mol. Cell. Biol., 29, 1786-1795.
[Ivanov 2010] Ivanov, I.P.; Firth, A.E.; Atkins, J.F. Recurrent emergence of catalytically inactive ornithine decarboxylase homologous forms that likely have regulatory function (2010), J. Mol. Evol., 70, 289-302.
[Illingworth 2012] Illingworth, C.; Michael, A.J. Plant ornithine decarboxylase is not post-transcriptionally feedback regulated by polyamines but can interact with a cytosolic ribosomal protein S15 polypeptide (2012), Amino Acids, 42, 519-527.
[Romano 2012] Romano, A.; Trip, H.; Lonvaud-Funel, A.; Lolkema, J.S.; Lucas, P.M. Evidence of two functionally distinct ornithine decarboxylation systems in lactic acid bacteria (2012), Appl. Environ. Microbiol., 78, 1953-1961.
[Romano 2013] Romano, A.; Trip, H.; Lolkema, J.S.; Lucas, P.M. Three-component lysine/ornithine decarboxylation system in Lactobacillus saerimneri 30a (2013), J. Bacteriol., 195, 1249-1254.
[Loukanina 2008b] Loukanina, N.; Thorpe, T.A. Arginine and ornithine decarboxylases in embryogenic and non-embryogenic carrot cell suspensions (2008), In Vitro Cell. Dev. Biol. Plant, 44, 59-64 .
[Kumar 2014] Kumar, R.; Rafia, S.; Saran, S. Cloning, expression and characterization of the ornithine decarboxylase gene from Dictyostelium discoideum (2014), Int. J. Dev. Biol., 58, 669-676 .
[Tassoni 2018] Tassoni, A.; Awad, N.; Griffiths, G. Effect of ornithine decarboxylase and norspermidine in modulating cell division in the green alga Chlamydomonas reinhardtii (2018), Plant Physiol. Biochem., 123, 125-131 .